Pathway: tricarboxylic acid cycle
Organism: Canis lupus familiaris (Dog) (Canis familiaris)

Class: Carbohydrate metabolism

Sub-pathway: succinate from succinyl-CoA (ligase route)
Step 1 of 1: Succinate--CoA ligase [ADP-forming] subunit beta, mitochondrial, gene SUCLA2, UniProt P99507, EC 6.2.1.5, 6.2.1.-, 6.2.1.9
  succinate + ATP + CoA = succinyl-CoA + ADP + phosphate [RHEA:17661]
  (S)-malate + ATP + CoA = (S)-malyl-CoA + ADP + phosphate [RHEA:26193]
  Location: Mitochondrion
  Evidence for the pathway: by similarity
